Pathway: protein lipoylation via endogenous pathway
Organism: Bacillus anthracis

Class: Protein modification

Sub-pathway: protein N(6)-(lipoyl)lysine from octanoyl-[acyl-carrier-protein]
Member: Lipoyl synthase, gene lipA (BA_5205), UniProt Q81XM8, EC 2.8.1.8
  [[Fe-S] cluster scaffold protein carrying a second [4Fe-4S](2+) cluster] + N(6)-octanoyl-L-lysyl-[protein] + 2 oxidized [2Fe-2S]-[ferredoxin] + 2 S-adenosyl-L-methionine + 4 H(+) = [[Fe-S] cluster scaffold protein] + N(6)-[(R)-dihydrolipoyl]-L-lysyl-[protein] + 4 Fe(3+) + 2 hydrogen sulfide + 2 5'-deoxyadenosine + 2 L-methionine + 2 reduced [2Fe-2S]-[ferredoxin] [RHEA:16585]
  Cofactors: [4Fe-4S] cluster
  Location: Cytoplasm
  Function: Catalyzes the radical-mediated insertion of two sulfur atoms into the C-6 and C-8 positions of the octanoyl moiety bound to the lipoyl domains of lipoate-dependent enzymes, thereby converting the octanoylated domains into lipoylated derivatives.
  Evidence for the pathway: by sequence model
Member: Octanoyl-[GcvH]:protein N-octanoyltransferase, gene lipL (BA_5635), UniProt Q81JR5, EC 2.3.1.204
  N(6)-octanoyl-L-lysyl-[glycine-cleavage complex H protein] + L-lysyl-[lipoyl-carrier protein] = N(6)-octanoyl-L-lysyl-[lipoyl-carrier protein] + L-lysyl-[glycine-cleavage complex H protein] [RHEA:20213]
  Evidence for the pathway: by sequence model
Member: Octanoyltransferase LipM, gene lipM (BA_4431), UniProt Q81M24, EC 2.3.1.181
  octanoyl-[ACP] + L-lysyl-[protein] = N(6)-octanoyl-L-lysyl-[protein] + holo-[ACP] + H(+) [RHEA:17665]
  Evidence for the pathway: by sequence model
